A compound

[Properties]
- Formula: C12H16O3
- Exact mass: 208.1099
- Mol weight: 208.25

The compound described above: Primin
KEGG compound C10390

[Cross-references]
- CAS: 15121-94-5
- PubChem: 12576
- ChEBI: 8413
- KNApSAcK: C00002854
- NIKKAJI: J93.209D
